Relations of Homo sapiens MBOAT1 in KEGG, through Pathway Commons
Pathway Commons derived these pairs by rule from the database's reactions. Any PMIDs belong to those reactions, and may not test the pair.

MBOAT1 catalyses a step that follows the step catalysed by AWAT2; LPCAT2; SOAT1.
MBOAT1 catalyses a step that precedes the step catalysed by AACS [PMID 7061490, 12623130, 18195019, 18287005, 18458083, 18772128 and 4 more]; AANAT; AASDHPPT [PMID 11286508, 12815048, 18195019, 18287005, 18458083, 18772128 and 2 more]; ACAA1 [PMID 6766863, 11330072]; ACAA2 [PMID 18371312]; ACAT1 [PMID 5725512, 17371050]; ACOT2; ACSL4 [PMID 11889465, 12525535, 18003621, 18195019, 18287005, 18458083 and 4 more]; ACSM5; ACSS2 [PMID 10843999, 18195019, 18287005, 18458083, 18772128, 18781350 and 1 more]; AKR1B10; ALAS1; ALAS2; ALDH6A1 [PMID 1527093, 10947204]; ASAH1; AWAT2; BAAT; CERS1; CES5A; COASY; CPT1A [PMID 9691089]; CPT1B [PMID 9344464]; CPT1C; CPT2 [PMID 1528846]; DLAT.
MBOAT1 catalyses a step that precedes the step catalysed by DLD [PMID 2365818, 3718468, 9621512]; DLST; ELOVL6; GCAT; HIBCH; LPCAT2; NAGS; OGDH; OGDHL; PAFAH2; PDHB; PIGF [PMID 8463218, 10781593, 18195019, 18287005, 18458083, 18772128 and 2 more]; PIGG; PIGN [PMID 10069808, 10574991, 11159918, 18195019, 18287005, 18458083 and 3 more]; PIGO [PMID 8463218, 10781593, 18195019, 18287005, 18458083, 18772128 and 2 more]; PIGW; PPT1; SAT2; SCP2 [PMID 10706581]; SLC27A5 [PMID 10479480, 10749848, 11980911, 18195019, 18287005, 18458083 and 3 more]; SOAT1; SPTLC1; SUCLA2; SUCLG1; SUCLG2.